# SMN complex 3

Organism: Homo sapiens

## Subunits
Probable ATP-dependent RNA helicase DDX20 (DDX20, UniProt Q9UHI6), EC 3.6.4.13. The SMN complex plays an essential role in spliceosomal snRNP assembly in the cytoplasm and is required for pre-mRNA splicing in the nucleus. It may also play a role in the metabolism of snoRNPs.
Gem-associated protein 4 (GEMIN4, UniProt P57678). The SMN complex plays a catalyst role in the assembly of small nuclear ribonucleoproteins (snRNPs), the building blocks of the spliceosome. Thereby, plays an important role in the splicing of cellular pre-mRNAs. Most spliceosomal snRNPs contain a common set of Sm proteins SNRPB, SNRPD1, SNRPD2, SNRPD3, SNRPE, SNRPF and SNRPG that assemble in a heptameric protein ring on the Sm site of the small nuclear RNA to form the core snRNP. In the cytosol, the Sm proteins SNRPD1, SNRPD2, SNRPE, SNRPF and SNRPG are trapped in an inactive 6S pICln-Sm complex by the chaperone CLNS1A that controls the assembly of the core snRNP. Dissociation by the SMN complex of CLNS1A from the trapped Sm proteins and their transfer to an SMN-Sm complex triggers the assembly of core snRNPs and their transport to the nucleus.
Gem-associated protein 5 (GEMIN5, UniProt Q8TEQ6). The SMN complex plays a catalyst role in the assembly of small nuclear ribonucleoproteins (snRNPs), the building blocks of the spliceosome. Thereby, plays an important role in the splicing of cellular pre-mRNAs. Most spliceosomal snRNPs contain a common set of Sm proteins SNRPB, SNRPD1, SNRPD2, SNRPD3, SNRPE, SNRPF and SNRPG that assemble in a heptameric protein ring on the Sm site of the small nuclear RNA to form the core snRNP. In the cytosol, the Sm proteins SNRPD1, SNRPD2, SNRPE, SNRPF and SNRPG are trapped in an inactive 6S pICln-Sm complex by the chaperone CLNS1A that controls the assembly of the core snRNP. Dissociation by the SMN complex of CLNS1A from the trapped Sm proteins and their transfer to an SMN-Sm complex triggers the assembly of core snRNPs and their transport to the nucleus. GEMIN5 acts as the snRNA-binding protein of the SMN complex.
Gem-associated protein 6 (GEMIN6, UniProt Q8WXD5). The SMN complex plays a catalyst role in the assembly of small nuclear ribonucleoproteins (snRNPs), the building blocks of the spliceosome. Thereby, plays an important role in the splicing of cellular pre-mRNAs. Most spliceosomal snRNPs contain a common set of Sm proteins SNRPB, SNRPD1, SNRPD2, SNRPD3, SNRPE, SNRPF and SNRPG that assemble in a heptameric protein ring on the Sm site of the small nuclear RNA to form the core snRNP. In the cytosol, the Sm proteins SNRPD1, SNRPD2, SNRPE, SNRPF and SNRPG are trapped in an inactive 6S pICln-Sm complex by the chaperone CLNS1A that controls the assembly of the core snRNP. Dissociation by the SMN complex of CLNS1A from the trapped Sm proteins and their transfer to an SMN-Sm complex triggers the assembly of core snRNPs and their transport to the nucleus.
Gem-associated protein 7 (GEMIN7, UniProt Q9H840). The SMN complex plays a catalyst role in the assembly of small nuclear ribonucleoproteins (snRNPs), the building blocks of the spliceosome. Thereby, plays an important role in the splicing of cellular pre-mRNAs. Most spliceosomal snRNPs contain a common set of Sm proteins SNRPB, SNRPD1, SNRPD2, SNRPD3, SNRPE, SNRPF and SNRPG that assemble in a heptameric protein ring on the Sm site of the small nuclear RNA to form the core snRNP. In the cytosol, the Sm proteins SNRPD1, SNRPD2, SNRPE, SNRPF and SNRPG are trapped in an inactive 6S pICln-Sm complex by the chaperone CLNS1A that controls the assembly of the core snRNP. Dissociation by the SMN complex of CLNS1A from the trapped Sm proteins and their transfer to an SMN-Sm complex triggers the assembly of core snRNPs and their transport to the nucleus.
Gem-associated protein 2 (GEMIN2, UniProt O14893). The SMN complex plays a catalyst role in the assembly of small nuclear ribonucleoproteins (snRNPs), the building blocks of the spliceosome. Thereby, plays an important role in the splicing of cellular pre-mRNAs. Most spliceosomal snRNPs contain a common set of Sm proteins SNRPB, SNRPD1, SNRPD2, SNRPD3, SNRPE, SNRPF and SNRPG that assemble in a heptameric protein ring on the Sm site of the small nuclear RNA to form the core snRNP. In the cytosol, the Sm proteins SNRPD1, SNRPD2, SNRPE, SNRPF and SNRPG are trapped in an inactive 6S pICln-Sm complex by the chaperone CLNS1A that controls the assembly of the core snRNP. Dissociation by the SMN complex of CLNS1A from the trapped Sm proteins and their transfer to an SMN-Sm complex triggers the assembly of core snRNPs and their transport to the nucleus.
U1 small nuclear ribonucleoprotein A (SNRPA, UniProt P09012). Component of the spliceosomal U1 snRNP, which is essential for recognition of the pre-mRNA 5' splice-site and the subsequent assembly of the spliceosome. U1 snRNP is the first snRNP to interact with pre-mRNA. This interaction is required for the subsequent binding of U2 snRNP and the U4/U6/U5 tri-snRNP. SNRPA binds stem loop II of U1 snRNA. In a snRNP-free form (SF-A) may be involved in coupled pre-mRNA splicing and polyadenylation process. May bind preferentially to the 5'-UGCAC-3' motif on RNAs.
Small nuclear ribonucleoprotein-associated proteins B and B' (SNRPB, UniProt P14678). Core component of the spliceosomal U1, U2, U4 and U5 small nuclear ribonucleoproteins (snRNPs), the building blocks of the spliceosome. Thereby, plays an important role in the splicing of cellular pre-mRNAs. Most spliceosomal snRNPs contain a common set of Sm proteins SNRPB, SNRPD1, SNRPD2, SNRPD3, SNRPE, SNRPF and SNRPG that assemble in an heptameric protein ring on the Sm site of the small nuclear RNA to form the core snRNP. As part of the U7 snRNP it is involved in histone 3'-end processing.
Small nuclear ribonucleoprotein Sm D1 (SNRPD1, UniProt P62314). Core component of the spliceosomal U1, U2, U4 and U5 small nuclear ribonucleoproteins (snRNPs), the building blocks of the spliceosome. Thereby, plays an important role in the splicing of cellular pre-mRNAs. Most spliceosomal snRNPs contain a common set of Sm proteins SNRPB, SNRPD1, SNRPD2, SNRPD3, SNRPE, SNRPF and SNRPG that assemble in an heptameric protein ring on the Sm site of the small nuclear RNA to form the core snRNP. May act as a charged protein scaffold to promote snRNP assembly or strengthen snRNP-snRNP interactions through nonspecific electrostatic contacts with RNA.
Small nuclear ribonucleoprotein Sm D2 (SNRPD2, UniProt P62316). Core component of the spliceosomal U1, U2, U4 and U5 small nuclear ribonucleoproteins (snRNPs), the building blocks of the spliceosome. Thereby, plays an important role in the splicing of cellular pre-mRNAs. Most spliceosomal snRNPs contain a common set of Sm proteins SNRPB, SNRPD1, SNRPD2, SNRPD3, SNRPE, SNRPF and SNRPG that assemble in an heptameric protein ring on the Sm site of the small nuclear RNA to form the core snRNP.
Small nuclear ribonucleoprotein Sm D3 (SNRPD3, UniProt P62318). Core component of the spliceosomal U1, U2, U4 and U5 small nuclear ribonucleoproteins (snRNPs), the building blocks of the spliceosome. Thereby, plays an important role in the splicing of cellular pre-mRNAs. Most spliceosomal snRNPs contain a common set of Sm proteins SNRPB, SNRPD1, SNRPD2, SNRPD3, SNRPE, SNRPF and SNRPG that assemble in an heptameric protein ring on the Sm site of the small nuclear RNA to form the core snRNP. As part of the U7 snRNP it is involved in histone 3'-end processing.
Small nuclear ribonucleoprotein E (SNRPE, UniProt P62304). Core component of the spliceosomal U1, U2, U4 and U5 small nuclear ribonucleoproteins (snRNPs), the building blocks of the spliceosome. Thereby, plays an important role in the splicing of cellular pre-mRNAs. Most spliceosomal snRNPs contain a common set of Sm proteins SNRPB, SNRPD1, SNRPD2, SNRPD3, SNRPE, SNRPF and SNRPG that assemble in an heptameric protein ring on the Sm site of the small nuclear RNA to form the core snRNP. As part of the U7 snRNP it is involved in histone 3'-end processing. May indirectly play a role in hair development.
Small nuclear ribonucleoprotein F (SNRPF, UniProt P62306). Core component of the spliceosomal U1, U2, U4 and U5 small nuclear ribonucleoproteins (snRNPs), the building blocks of the spliceosome. Thereby, plays an important role in the splicing of cellular pre-mRNAs. Most spliceosomal snRNPs contain a common set of Sm proteins SNRPB, SNRPD1, SNRPD2, SNRPD3, SNRPE, SNRPF and SNRPG that assemble in an heptameric protein ring on the Sm site of the small nuclear RNA to form the core snRNP. As part of the U7 snRNP it is involved in histone 3'-end processing.
Small nuclear ribonucleoprotein G (SNRPG, UniProt P62308). Core component of the spliceosomal U1, U2, U4 and U5 small nuclear ribonucleoproteins (snRNPs), the building blocks of the spliceosome. Thereby, plays an important role in the splicing of cellular pre-mRNAs. Most spliceosomal snRNPs contain a common set of Sm proteins SNRPB, SNRPD1, SNRPD2, SNRPD3, SNRPE, SNRPF and SNRPG that assemble in an heptameric protein ring on the Sm site of the small nuclear RNA to form the core snRNP. Appears to function in the U7 snRNP complex that is involved in histone 3'-end processing.
Small nuclear ribonucleoprotein-associated protein N (SNRPN, UniProt P63162). May be involved in tissue-specific alternative RNA processing events.